Methylerythritol phosphate pathway
Organism: Oryza sativa. WikiPathways WP2212.
Classified as: obsolete plant cell; tetrahydrobiopterin metabolic pathway

In plants, the 2-C-methyl-d-erythritol 4-phosphate (MEP) pathway located in the plastids provides precursors for the isoprenoid hormones, monoterpenes, carotenoids and chlorophyll side chains, prenylquinones and tocopherol biosynthesis.

Steps of the pathway (the order is not curated; it follows the arrows of the diagram):
1. (LOC_Os05g33840 (CLA1), LOC_Os07g09190 (Os07g0190000), LOC_Os06g05100) -- EC:2.2.1.7
2. LOC_Os01g01710 (DXR) -- EC:1.1.1.267
3. LOC_Os01g66360 (ISPD) -- EC:2.7.7.60
4. D-glyceraldehyde-3-phosphate + pyruvate leads to 1-deoxy-D-xylulose 5-phosphate + CO₂ (catalysed by EC:2.2.1.7)
5. 1-deoxy-D-xylulose 5-phosphate + NADP+ leads to 2-C-methyl-D-erythritol-4-phosphate + NADPH (catalysed by EC:1.1.1.267)
6. 2-C-methyl-D-erythritol-4-phosphate + CTP leads to 4-(cytidine 5'-diphospho)-2-C-methyl-D-erythritol + diphosphate (catalysed by EC:2.7.7.60)
7. 4-(cytidine 5'-diphospho)-2-C-methyl-D-erythritol + ATP leads to 2-phospho-4-(cytidine 5'-diphospho)-2-C-methyl-D-erythritol + ADP (catalysed by EC:2.7.1.148)
8. 2-phospho-4-(cytidine 5'-diphospho)-2-C-methyl-D-erythritol leads to 2-C-methyl-D-erythritol-2,4-cyclodiphosphate + CMP (catalysed by EC:4.6.1.12)
9. 2-C-methyl-D-erythritol-2,4-cyclodiphosphate + H₂O leads to 1-hydroxy-2-methyl-2-(E)-butenyl 4-diphosphate + protein dithiol (catalysed by EC:1.17.4.3; promoted by protein disulfide)
10. 1-hydroxy-2-methyl-2-(E)-butenyl 4-diphosphate + NAD(P)H + H⁺ leads to Δ3-isopentenyl-PP + NAD(P)+ + H₂O (catalysed by EC:1.17.1.2)
11. 1-hydroxy-2-methyl-2-(E)-butenyl 4-diphosphate + H⁺ + NAD(P)H leads to dimethylallyl-PP + H₂O + NAD(P)+ (catalysed by EC:1.17.1.2)
12. Δ3-isopentenyl-PP leads to dimethylallyl-PP (catalysed by EC:5.3.3.2)
13. Δ3-isopentenyl-PP leads to ([phytyl-PP biosynthesis], [polyisoprenoid biosynthesis], [geranylgeranyldiphosphate biosynthesis II (plastidic)])
14. dimethylallyl-PP leads to Δ3-isopentenyl-PP
15. LOC_Os01g58790 (ISPE) -- EC:2.7.1.148
16. (LOC_Os02g45660 (ISPF), LOC_Os07g40260) -- EC:4.6.1.12
17. LOC_Os02g39160 (ISPG) -- EC:1.17.4.3
18. EC:1.17.1.2 -- LOC_Os03g52170 (ISPH)
19. EC:5.3.3.2 -- (LOC_Os07g36190, LOC_Os05g34180)

Gene products (12): LOC_Os07g36190, CLA1, ISPD, ISPF, ISPH, DXR, LOC_Os07g40260, ISPG, LOC_Os05g34180, Os07g0190000, LOC_Os06g05100, ISPE

Small molecules: 1-deoxy-D-xylulose 5-phosphate (KEGG Compound C11437), NADPH (CAS 53-57-6), ADP (CAS 58-64-0), ATP (CAS 56-65-5), 2-phospho-4-(cytidine 5'-diphospho)-2-C-methyl-D-erythritol (CHEBI:16840), 2-C-methyl-D-erythritol-4-phosphate (KEGG Compound C11434), CTP (CAS 65-47-4), pyruvate (CAS 127-17-3), H₂O (CAS 7732-18-5), diphosphate (CAS 2466-09-3), Δ3-isopentenyl-PP (KEGG Compound C00129), NADP+ (CAS 53-59-8), dimethylallyl-PP (CAS 358-71-4), 1-hydroxy-2-methyl-2-(E)-butenyl 4-diphosphate (KEGG Compound C11811), 2-C-methyl-D-erythritol-2,4-cyclodiphosphate (KEGG Compound C11453), CO₂ (CAS 124-38-9), CMP (CAS 63-37-6), 4-(cytidine 5'-diphospho)-2-C-methyl-D-erythritol (KEGG Compound C11435), D-glyceraldehyde-3-phosphate (CAS 591-57-1), NAD(P)+ (CAS 53-59-8), NAD(P)H (CHEBI:13392), H⁺ (CAS 12408-02-5)

Linked pathways: phytyl-PP biosynthesis; polyisoprenoid biosynthesis; geranylgeranyldiphosphate biosynthesis II (plastidic)
Notes on components:
- LOC_Os07g36190: hydrolase, NUDIX family, domain containing protein, expressed//isopentenyl-diphosphate delta-isomerase
- LOC_Os05g33840 (CLA1): transketolase, putative, expressed//terpenoid biosynthetic process//1-deoxy-D-xylulose-5-phosphate synthase//transketolase
- LOC_Os01g66360 (ISPD): 2-C-methyl-D-erythritol 4-phosphate cytidylyltransferase, putative, expressed//terpenoid biosynthetic process//4-diphosphocytidyl-2C-methyl-D-erythritol synthase
- LOC_Os02g45660 (ISPF): 2-C-methyl-D-erythritol 2,4-cyclodiphosphate synthase, chloroplast precursor, putative, expressed//terpenoid biosynthetic process//2-C-methyl-D-erythritol 2,4-cyclodiphosphate synthase
- LOC_Os03g52170 (ISPH): 4-hydroxy-3-methylbut-2-enyl diphosphate reductase, putative, expressed//terpenoid biosynthetic process
- LOC_Os01g01710 (DXR): 1-deoxy-D-xylulose 5-phosphate reductoisomerase, chloroplast precursor, putative, expressed//isoprenoid biosynthetic process//catalytic activity//1-deoxy-D-xylulose-5-phosphate reductoisomerase
- LOC_Os07g40260: eukaryotic aspartyl protease domain containing protein, expressed
- LOC_Os02g39160 (ISPG): hydroxymethylbutenyl 4-diphosphate synthase, putative, expressed//terpenoid biosynthetic process//sugar:hydrogen symporter activity//phosphoenolpyruvate-dependent sugar phosphotransferase system//4-hydroxy-3-methylbut-2-en-1-yl diphosphate synthase
- LOC_Os05g34180: hydrolase, NUDIX family, domain containing protein, expressed//isoprenoid biosynthetic process//terpenoid biosynthetic process//isopentenyl-diphosphate delta-isomerase
- LOC_Os07g09190 (Os07g0190000): transketolase, putative, expressed//terpenoid biosynthetic process
- LOC_Os06g05100: transketolase, putative, expressed//terpenoid biosynthetic process//1-deoxy-D-xylulose-5-phosphate synthase
- LOC_Os01g58790 (ISPE): GHMP kinases ATP-binding protein, putative, expressed//ATP binding//terpenoid biosynthetic process//4-(cytidine 5'-diphospho)-2-C-methyl-D-erythritol kinase